Caption: Environmental conditions in the nocturnal light organ conducive to the induction of competence and natural transformation in V. fischeri symbionts. The four known cardinal environmental inducers of competence are shown in separate quadrants (A–D), with arrows indicating induction pathways (not all intermediate pathway enzymes are represented). The putative effects of low pH on the individual induction signals are represented by fuchsia arrows. (A) Host-secreted chitin lowers pH via fermentation. Lowered pH may directly act as a competence inducer as it does in some Gram+ species. []. (B) Nutrient deprivation towards the end of the night has been inferred in the light organ [,,]. (C) Nutrient deprivation-induced cell death, along with T6SS-mediated killing, provide a source of DNA/nucleosides. (D) Low pH is known to modulate quorum-sensing signaling in some gram positive species [].
Paper: Nocturnal Acidification: A Coordinating Cue in the Euprymna scolopes–Vibrio fischeri Symbiosis. Brian L. Pipes, et al. Int J Mol Sci. 2022 Apr;23(7):3743. PMC8999011, F2
Pathway figure: Nocturnal Acidification: A Coordinating Cue in the Euprymna scolopes–Vibrio fischeri Symbiosis
